The PHO signaling pathway directs lipid remodeling in Cryptococcus neoformans via DGTS synthase to recycle phosphate during phosphate deficiency
The PHO signaling pathway directs lipid remodeling in Cryptococcus neoformans via DGTS synthase to recycle phosphate during phosphate deficiency. Sophie Lev, et al. PLoS One. 2019;14(2):e0212651. PMC6383925, F5

Under phosphate-limiting conditions, phosphate may be recycled from PC via phospholipase C activity. We note however that an equivalent of the F. graminearum PC-PLC enzyme has not been identified in C. neoformans or S. cerevisiae. The DAG backbone of PC, which includes its fatty acids, is then incorporated into DGTS in a 2-step process via the betaine lipid synthase BTA1.

Automatic matches of the figure's words to Homo sapiens gene names (unchecked): PC, OFCC1
